salicylate glucosides biosynthesis II

Source: MetaCyc pathway diagram

Processes:
1. salicylate + H+ + O2 + NADH => H2O + gentisate + NAD+
   catalysed by: salicylate-5-hydroxylase (NagG, NagH)
2. UDP-α-D-glucose + gentisate => 2,5-dihydroxybenzoate 5-O-β-D-glucoside + UDP + H+
   catalysed by: hydroxybenzoate UDP-glucosyltransferase / quercetin UDP-glucosyltransferase

Identifier: PWY-6623
